MNXR97225: Lipid, flip-flop intracellular transport

Reaction: all-trans-decaprenyl diphosphate (MNXM1371339) [side 1] = all-trans-decaprenyl diphosphate (MNXM1371339) [side 2]
Mass and charge balanced. Transport between compartments.
Compounds:
- all-trans-decaprenyl diphosphate (MNXM1371339; chebi:60721), C50H81O7P2, charge -3, SMILES CC(C)=CCC/C(C)=C/CC/C(C)=C/CC/C(C)=C/CC/C(C)=C/CC/C(C)=C/CC/C(C)=C/CC/C(C)=C/CC/C(C)=C/CC/C(C)=C/COP(=O)([O-])OP(=O)([O-])[O-]

The same reaction in each source database:
- BiGG DECDPtm (Lipid, flip-flop intracellular transport): All trans Decaprenyl diphosphate [mitochondrion] = All trans Decaprenyl diphosphate [cytosol]
- VMH DECDPtm: all trans Decaprenyl diphosphate [cytosol] => all trans Decaprenyl diphosphate [mitochondrion]
